Organism: Homo sapiens
Source: CORUM
Cell line: HeLa cells
Purification: chromatography technology
Reference: PMID 15099518

Subunits (5):
- EZH2 (enhancer of zeste 2 polycomb repressive complex 2 subunit): Histone-lysine N-methyltransferase EZH2
- RBBP7 (RB binding protein 7, chromatin remodeling factor): Histone-binding protein RBBP7
- EED (embryonic ectoderm development): Polycomb protein EED
- SUZ12 (SUZ12 polycomb repressive complex 2 subunit): Polycomb protein SUZ12
- RBBP4 (RB binding protein 4, chromatin remodeling factor): Histone-binding protein RBBP4

Complex: Polycomb repressive complex 2/3
The PRC2 complex associates with all three EED isoforms, with the largest form of EED in highest abundance. The PRC3 complex associates with the two shorter isoforms of EED (Eed2/3). PRC3 complex preferentially methylates nucleosomal H3-lysine 27, whereas the PRC2 complex preferentially methylates nucleosomal H1-lysine 26. Since the isoforms described in the paper do not correspond to the sequences of the isoforms shown in UniProt we only describe one complex with the canonical sequence.
Synonyms: PRC2/3 complex
Functions: nucleus; histone methyltransferase activity; negative regulation of DNA-templated transcription; histone H3K27 methyltransferase activity
